A KEGG ortholog group

Diseases:
Cataract (H01202)

Functional classification:
KEGG Orthology (KO) > Not Included in Pathway or Brite > Unclassified: metabolism > Cofactor metabolism

This ortholog is bifunctional damage-control phosphatase, subfamily II, fusion protein.
KEGG ortholog K24265
Symbol: PANK4

Genes in model organisms:
Homo sapiens (human): PANK4
Mus musculus (house mouse): Pank4
Caenorhabditis elegans (nematode): pnk-4
Arabidopsis thaliana (thale cress): PANK2
Rattus norvegicus (rat): Pank4
Danio rerio (zebrafish): pank4
Oryza sativa japonica (Japanese rice): 4347680

References:
Yao J et al. Human pantothenate kinase 4 is a pseudo-pantothenate kinase. Protein Sci 28:1031-1047 (2019) doi:10.1002/pro.3611
Huang L et al. A family of metal-dependent phosphatases implicated in metabolite damage-control. Nat Chem Biol 12:621-7 (2016) doi:10.1038/nchembio.2108
Tilton GB et al. Plant coenzyme A biosynthesis: characterization of two pantothenate kinases from Arabidopsis. Plant Mol Biol 61:629-42 (2006) PMID:16897480 [EC:2.7.1.33]
